Pathway figure: Canonical Wnt/Beta-catenin pathway: “WNT ON state”: WNT proteins, by binding to frizzled receptors and the LRP co-receptor, act to suppress the activity of glycogen synthase kinase-3B (GSK-3B)
Paper: Wnt/beta-catenin pathway: modulating anticancer immune response. Sachin Gopalkrishna Pai, et al. J Hematol Oncol. 2017;10:101. PMC5420131, F1
Text mining of the figure suggests these Homo sapiens genes: ZNRF3, GSK3B, CTNNB1, TEF
Text mining of the figure suggests these Mus musculus genes: Znrf3, Ctnnb1, Tef

Caption: Canonical Wnt/β-catenin pathway: “WNT ON state”: WNT proteins, by binding to frizzled receptors and the LRP co-receptor, act to suppress the activity of glycogen synthase kinase-3β (GSK-3β). ZNRF3 promotes degradation of WNT receptor functioning as tumor suppressors. This prevents phosphorylation of downstream molecules allowing β-catenin association with Tcf/Lef in the nucleus and subsequent increased cell proliferation. “WNT OFF state”: In the absence of WNT ligand, the destruction complex of β-catenin (marked by dotted line box), a tertiary complex formed by axin, APC, CK1α and GSK 3β, will phosphorylate β-catenin, which subsequently undergoes proteasomal degradation
